A KEGG ortholog group

## Functional classification
- KEGG Orthology (KO) > Brite Hierarchies > Protein families: signaling and cellular processes > Transporters
- Transporters > Major facilitator superfamily (MFS) > Drug transporters > Drug:H+ antiporter-1 (12 spanner) (DHA1) family

This ortholog is MFS transporter, DHA1 family, multidrug resistance protein.
KEGG ortholog K28509
Symbol: AQR1

## Genes in model organisms
- Saccharomyces cerevisiae (budding yeast): AQR1

## Cross-references
- COG: COG2814
- GO: 0008028 0015565 0042910
- TC: 2.A.1.2.36

## References
- Tenreiro S et al. AQR1 gene (ORF YNL065w) encodes a plasma membrane transporter of the major facilitator superfamily that confers resistance to short-chain monocarboxylic  acids and quinidine in Saccharomyces cerevisiae. Biochem Biophys Res Commun 292:741-8 (2002) doi:10.1006/bbrc.2002.6703
- Kapetanakis GC et al. Overlapping Roles of Yeast Transporters Aqr1, Qdr2, and Qdr3 in Amino Acid Excretion and Cross-Feeding of Lactic Acid Bacteria. Front Microbiol 12:752742 (2021) doi:10.3389/fmicb.2021.752742
